A drug

## Properties
* Source: Ulmus rubra

## Efficacy
* Demulcent, Pharmaceutic aid (suspending)

Name of this drug: Elm (USP)
KEGG drug D03974

## Classification
* Crude drugs > Dicot plants: rosids > Ulmaceae (elm family)

## Comment
* Elm is the dried inner bark of Ulmus rubra muhlenberg.

## Cross-references
* PubChem: 47205959
